Fulvestrant (part 2 of 2)
Rattus norvegicus, Comparative Toxicogenomics Database, MeSH D000077267

- Fulvestrant inhibits the reaction [estradiol 3-benzoate results in increased expression of OCLN mRNA] (PMID 19433574)
- Fulvestrant inhibits the reaction [Fulvestrant results in increased expression of OCLN mRNA] (PMID 36931579)
- Fulvestrant inhibits the reaction [Estradiol results in increased expression of OVOL1 mRNA] (PMID 36931579)
- Fulvestrant inhibits the reaction [biochanin A results in decreased expression of P2RY14 mRNA] (PMID 34848279)
- Fulvestrant inhibits the reaction [Estradiol results in decreased expression of PCNA protein] (PMID 36931579)
- Fulvestrant inhibits the reaction [Estradiol results in increased expression of PER1 mRNA] (PMID 17761890)
- [Fulvestrant co-treated with Coumestrol] results in decreased expression of PGR mRNA (PMID 34848279)
- Fulvestrant inhibits the reaction [8-prenylnaringenin results in increased expression of PGR mRNA] (PMID 34848279)
- Fulvestrant inhibits the reaction [biochanin A results in increased expression of PGR mRNA] (PMID 34848279)
- Fulvestrant inhibits the reaction [bisphenol A results in increased expression of PGR protein] (PMID 23211298, 31926947)
- Fulvestrant inhibits the reaction [butylparaben results in increased expression of PGR mRNA] (PMID 19654335)
- Fulvestrant inhibits the reaction [butylparaben results in increased expression of PGR protein] (PMID 19654335)
- Fulvestrant inhibits the reaction [Cadmium Chloride results in increased expression of PGR mRNA] (PMID 12858169)
- Fulvestrant inhibits the reaction [Estradiol results in decreased expression of PGR mRNA] (PMID 23209616)
- Fulvestrant inhibits the reaction [Ethinyl Estradiol results in increased expression of PGR mRNA] (PMID 19654335)
- Fulvestrant inhibits the reaction [Ethinyl Estradiol results in increased expression of PGR protein] (PMID 19654335)
- Fulvestrant inhibits the reaction [isobutylparaben results in increased expression of PGR protein] (PMID 23211298)
- Fulvestrant inhibits the reaction [isopropyl 4-hydroxybenzoate results in increased expression of PGR mRNA] (PMID 19654335)
- Fulvestrant inhibits the reaction [isopropyl 4-hydroxybenzoate results in increased expression of PGR protein] (PMID 19654335)
- Fulvestrant inhibits the reaction [nonylphenol promotes the reaction [POMC protein modified form results in increased secretion of Corticosterone]] (PMID 20837582)
- Fulvestrant inhibits the reaction [Dinoprostone results in decreased expression of PPP1R9B protein] (PMID 23054057)
- Fulvestrant inhibits the reaction [2-amino-1-methyl-6-phenylimidazo(4,5-b)pyridine results in increased expression of and results in increased secretion of PRL protein] (PMID 17909072)
- Fulvestrant inhibits the reaction [4-nonylphenol results in increased expression of PRL mRNA] (PMID 19463694)
- Fulvestrant inhibits the reaction [4-nonylphenol results in increased secretion of PRL protein] (PMID 19463694)
- Fulvestrant inhibits the reaction [4-octylphenol results in increased expression of PRL mRNA] (PMID 19463694)
- Fulvestrant inhibits the reaction [4-octylphenol results in increased secretion of PRL protein] (PMID 19463694)
- Fulvestrant inhibits the reaction [bisphenol A results in increased expression of PRL mRNA] (PMID 19463694)
- Fulvestrant inhibits the reaction [bisphenol A results in increased secretion of PRL protein] (PMID 19463694)
- Fulvestrant inhibits the reaction [Cadmium Chloride results in increased expression of PRL mRNA] (PMID 24236210)
- Fulvestrant inhibits the reaction [Cadmium results in increased expression of PRL mRNA] (PMID 24236210)
- Fulvestrant inhibits the reaction [Estradiol results in increased expression of and results in increased secretion of PRL protein] (PMID 17909072)
- Fulvestrant inhibits the reaction [Trenbolone Acetate analog results in decreased expression of PSEN1 protein] (PMID 25461682)
- Fulvestrant inhibits the reaction [Ethinyl Estradiol results in decreased expression of PTCH1 mRNA] (PMID 17109907)
- Fulvestrant inhibits the reaction [Estradiol results in increased expression of RB1 mRNA] (PMID 36931579)
- Fulvestrant inhibits the reaction [naringin results in increased expression of RUNX2 mRNA] (PMID 23596885)
- Fulvestrant inhibits the reaction [2,2',4,4'-tetrabromodiphenyl ether results in increased expression of S100G mRNA] (PMID 17361017)
- Fulvestrant inhibits the reaction [2,2',4,4'-tetrabromodiphenyl ether results in increased expression of S100G protein] (PMID 17361017)
- Fulvestrant inhibits the reaction [bisphenol A results in increased expression of S100G mRNA] (PMID 17504770)
- Fulvestrant inhibits the reaction [bisphenol A results in increased expression of S100G protein] (PMID 23211298)
- Fulvestrant inhibits the reaction [butylparaben results in increased expression of S100G mRNA] (PMID 19654335)
- Fulvestrant inhibits the reaction [butylparaben results in increased expression of S100G protein] (PMID 19654335)
- Fulvestrant inhibits the reaction [Estradiol results in increased expression of S100G mRNA] (PMID 22062131)
- Fulvestrant inhibits the reaction [Estradiol results in increased expression of S100G protein] (PMID 22062131, 23211298)
- Fulvestrant inhibits the reaction [Ethinyl Estradiol results in increased expression of S100G mRNA] (PMID 19654335, 23261820)
- Fulvestrant inhibits the reaction [Ethinyl Estradiol results in increased expression of S100G protein] (PMID 19654335)
- Fulvestrant inhibits the reaction [isobutylparaben results in increased expression of S100G protein] (PMID 23211298)
- Fulvestrant inhibits the reaction [isopropyl 4-hydroxybenzoate results in increased expression of S100G mRNA] (PMID 19654335)
- Fulvestrant inhibits the reaction [isopropyl 4-hydroxybenzoate results in increased expression of S100G protein] (PMID 19654335)
- Fulvestrant inhibits the reaction [nonylphenol results in increased expression of S100G mRNA] (PMID 17504770)
- Fulvestrant inhibits the reaction [octylphenol results in increased expression of S100G mRNA] (PMID 17504770)
- Fulvestrant inhibits the reaction [Triclosan results in increased expression of S100G mRNA] (PMID 22062131)
- Fulvestrant inhibits the reaction [Triclosan results in increased expression of S100G protein] (PMID 22062131)
- Fulvestrant inhibits the reaction [bisphenol A results in decreased expression of SLC16A1 protein] (PMID 27364615)
- Fulvestrant inhibits the reaction [2,3-bis(4-hydroxyphenyl)-propionitrile results in increased expression of SLC1A2 protein] (PMID 24782323)
- Fulvestrant inhibits the reaction [4,4',4''-(4-propyl-((1)H)-pyrazole-1,3,5-triyl) tris-phenol results in increased expression of SLC1A2 protein] (PMID 24782323)
- Fulvestrant inhibits the reaction [[Resveratrol results in increased localization of SLC2A4 protein] which results in increased uptake of Glucose] (PMID 18426865)
- Fulvestrant inhibits the reaction [Ethinyl Estradiol results in decreased expression of SLCO1A2 protein] (PMID 27090119)
- Fulvestrant inhibits the reaction [Estradiol results in increased expression of SOD2 mRNA] (PMID 12816884)
- Fulvestrant inhibits the reaction [sannoshashinto affects the activity of SOD2 protein] (PMID 23615023)
- Fulvestrant inhibits the reaction [Estradiol results in increased expression of SOD3 mRNA] (PMID 12816884)
- Fulvestrant inhibits the reaction [naringin results in increased expression of SP7 mRNA] (PMID 23596885)
- Fulvestrant inhibits the reaction [naringin results in increased secretion of SPP1 protein] (PMID 23596885)
- Fulvestrant inhibits the reaction [Estradiol affects the expression of STAR mRNA] (PMID 36931579)
- Fulvestrant inhibits the reaction [Estradiol results in decreased expression of STAR mRNA] (PMID 23209616)
- Fulvestrant inhibits the reaction [Estradiol results in decreased expression of SULT1E1 mRNA] (PMID 23209616)
- Fulvestrant affects the reaction [Estradiol affects the expression of SYCP3 protein] (PMID 36931579)
- Fulvestrant inhibits the reaction [Ethinyl Estradiol results in decreased activity of TFPI protein] (PMID 15857755)
- Fulvestrant inhibits the reaction [Norethindrone Acetate results in decreased activity of TFPI protein] (PMID 15857755)
- Fulvestrant inhibits the reaction [bisphenol A results in increased expression of TGFB1 mRNA] (PMID 27025157)
- Fulvestrant inhibits the reaction [bisphenol A results in increased expression of TGFB1 protein] (PMID 27025157)
- Fulvestrant inhibits the reaction [bisphenol A results in increased expression of TNF mRNA] (PMID 30677511)
- Fulvestrant inhibits the reaction [notoginsenoside R1 inhibits the reaction [Lipopolysaccharides results in increased expression of TNF mRNA]] (PMID 25738436)
- Fulvestrant inhibits the reaction [Raloxifene Hydrochloride inhibits the reaction [lipopolysaccharide, E. coli O26-B6 results in increased expression of TNF mRNA]] (PMID 25305410)
- Fulvestrant inhibits the reaction [Resveratrol results in decreased expression of TNF protein] (PMID 21192278)
- Fulvestrant inhibits the reaction [Tamoxifen inhibits the reaction [lipopolysaccharide, E. coli O26-B6 results in increased expression of TNF mRNA]] (PMID 25305410)
- Fulvestrant inhibits the reaction [Capsaicin results in increased activity of TRPV1 protein] (PMID 18617618)
- Fulvestrant inhibits the reaction [biochanin A results in decreased expression of VCAM1 protein] (PMID 16223672)
- Fulvestrant inhibits the reaction [Ethinyl Estradiol results in decreased expression of VCAM1 protein] (PMID 16223672)
- Fulvestrant inhibits the reaction [Estradiol results in increased expression of VLDLR mRNA] (PMID 36931579)

Effects on cell and tissue processes:
- Fulvestrant inhibits the reaction [1-(4-(6-bromobenzo(1,3)dioxol-5-yl)-3a,4,5,9b-tetrahydro-3H-cyclopenta(c)quinolin-8-yl)ethanone results in increased apoptotic process], in Insulin-Secreting Cells, Cell Line, Tumor (PMID 35461094)
- Fulvestrant inhibits the reaction [bisphenol A results in increased apoptotic process], in Spermatozoa (PMID 23788033)
- Fulvestrant inhibits the reaction [bisphenol A results in increased apoptotic process], in Insulin-Secreting Cells, Cell Line, Tumor (PMID 35461094, 35563431)
- Fulvestrant inhibits the reaction [Estradiol results in increased apoptotic process], in Spermatozoa (PMID 23788033)
- Fulvestrant inhibits the reaction [tanshinone inhibits the reaction [IGF2 protein mutant form results in increased apoptotic process]], in Myoblasts, Cardiac, Cell Line (PMID 34655285)
- Fulvestrant inhibits the reaction [tanshinone inhibits the reaction [[IGF2 protein mutant form results in increased cleavage of CASP3 protein] which results in increased apoptotic process]], in Myocytes, Cardiac, Cell Line (PMID 34655285)
- Fulvestrant inhibits the reaction [gypenoside analog inhibits the reaction [APP protein alternative form results in increased autophagy]], in PC12 Cells (PMID 24726523)
- Fulvestrant inhibits the reaction [Phytoestrogens inhibits the reaction [APP protein alternative form results in increased autophagy]], in PC12 Cells (PMID 24726523)
- Fulvestrant inhibits the reaction [Estradiol promotes the reaction [Glutamic Acid results in increased calcium ion import]], in Hippocampus, Neurons, Cells, Cultured, Intracellular Space (PMID 30707916)
- Fulvestrant inhibits the reaction [bisphenol A results in decreased cell death], in Hippocampus, Oligodendroglia (PMID 27364615)
- Fulvestrant inhibits the reaction [APP protein results in decreased cell population proliferation], in Hippocampus, Neurons, Cells, Cultured (PMID 16951259)
- Fulvestrant inhibits the reaction [bisphenol A promotes the reaction [Estradiol results in increased cell population proliferation]], in Incisor, Epithelial Cells, Cell Line (PMID 25004094)
- Fulvestrant inhibits the reaction [bisphenol A results in increased cell population proliferation], in Heart, Fibroblasts, Cells, Cultured (PMID 27025157)
- Fulvestrant inhibits the reaction [bisphenol A results in increased cell population proliferation], in Aorta, Myocytes, Smooth Muscle, Cell Line (PMID 30677511)
- Fulvestrant inhibits the reaction [Estradiol inhibits the reaction [APP protein alternative form results in decreased cell population proliferation]], in PC12 Cells (PMID 24726523)
- Fulvestrant inhibits the reaction [Estradiol promotes the reaction [bisphenol A results in increased cell population proliferation]], in Incisor, Epithelial Cells, Cell Line (PMID 25004094)
- Fulvestrant inhibits the reaction [Estradiol results in increased cell population proliferation], in Incisor, Epithelial Cells, Cell Line (PMID 25004094)
- Fulvestrant inhibits the reaction [Flavonoids results in increased cell population proliferation], in Osteoblasts, Cell Line, Tumor (PMID 23302510)
- Fulvestrant inhibits the reaction [gypenoside analog inhibits the reaction [APP protein alternative form results in decreased cell population proliferation]], in PC12 Cells (PMID 24726523)
- Fulvestrant inhibits the reaction [naringin analog results in increased cell population proliferation], in Osteoblasts, Cell Line, Tumor (PMID 23302510)
- Fulvestrant inhibits the reaction [naringin results in increased cell population proliferation], in Skull, Osteoblasts, Cells, Cultured (PMID 23596885)
- Fulvestrant inhibits the reaction [naringin results in increased cell population proliferation], in Osteoblasts, Cell Line, Tumor (PMID 23302510)
- Fulvestrant inhibits the reaction [Phytoestrogens inhibits the reaction [APP protein alternative form results in decreased cell population proliferation]], in PC12 Cells (PMID 24726523)
- Fulvestrant inhibits the reaction [Plant Extracts results in increased cell population proliferation], in Osteoblasts, Cell Line, Tumor (PMID 23302510)
- Fulvestrant inhibits the reaction [bisphenol S results in increased cellular metabolic process], in Leydig Cells (PMID 37357847)
- Fulvestrant inhibits the reaction [bisphenol A results in increased dendrite development], in Hippocampus, Neurons (PMID 24231043)
- Fulvestrant inhibits the reaction [bisphenol A results in increased dendrite development], in Cells, Cultured (PMID 24231043)
- Fulvestrant inhibits the reaction [Estradiol results in increased dendrite development], in Hippocampus, Neurons (PMID 24231043)
- Fulvestrant inhibits the reaction [Estradiol results in increased dendrite development], in Cells, Cultured (PMID 24231043)
- Fulvestrant inhibits the reaction [bisphenol A results in increased glucose import in response to insulin stimulus], in Myoblasts, Skeletal, Cell Line, Transformed (PMID 31536778)
- Fulvestrant inhibits the reaction [notoginsenoside R1 results in increased glutathione metabolic process], in PC12 Cells (PMID 24437944)
- Fulvestrant inhibits the reaction [[notoginsenoside R1 results in increased glutathione metabolic process] which results in increased abundance of Glutathione], in PC12 Cells (PMID 24437944)
- Fulvestrant inhibits the reaction [bisphenol A affects male meiosis I], in Seminiferous Epithelium (PMID 23788033)
- Fulvestrant inhibits the reaction [Estradiol affects male meiosis I], in Seminiferous Epithelium (PMID 23788033)
- Fulvestrant inhibits the reaction [bisphenol A results in increased meiotic cell cycle checkpoint signaling], in Spermatocytes (PMID 23788033)
- Fulvestrant inhibits the reaction [Estradiol results in increased meiotic cell cycle checkpoint signaling], in Spermatocytes (PMID 23788033)
- Fulvestrant inhibits the reaction [gypenoside analog inhibits the reaction [APP protein alternative form results in increased mitochondrial depolarization]], in PC12 Cells (PMID 24726523)
- Fulvestrant inhibits the reaction [Phytoestrogens inhibits the reaction [APP protein alternative form results in increased mitochondrial depolarization]], in PC12 Cells (PMID 24726523)
- Fulvestrant inhibits the reaction [tanshinone inhibits the reaction [IGF2 protein mutant form results in increased mitochondrial depolarization]], in Myoblasts, Cardiac, Cell Line, Mitochondria (PMID 34655285)
- Fulvestrant inhibits the reaction [Raloxifene Hydrochloride inhibits the reaction [15-Hydroxy-11 alpha,9 alpha-(epoxymethano)prosta-5,13-dienoic Acid results in increased muscle contraction]], in Aorta (PMID 28138957)
- Fulvestrant inhibits the reaction [bisphenol A results in decreased myelination], in Hippocampus, Axons (PMID 27364615)
- Fulvestrant inhibits the reaction [Estradiol inhibits the reaction [Phenylephrine results in increased negative regulation of heart rate involved in baroreceptor response to increased systemic arterial blood pressure]], in Cardiovascular System (PMID 26597895)
- Fulvestrant inhibits the reaction [Hemin inhibits the reaction [[Nicotine co-treated with Estradiol] promotes the reaction [Phenylephrine results in increased negative regulation of heart rate involved in baroreceptor response to increased systemic arterial blood pressure]]], in Cardiovascular System (PMID 26597895)
- Fulvestrant inhibits the reaction [notoginsenoside R1 inhibits the reaction [[Oxygen co-treated with [Oxygen deficiency co-treated with Glucose deficiency]] results in increased positive regulation of apoptotic DNA fragmentation]], in Cerebral Cortex, Neurons, Cells, Cultured (PMID 24720662)
- Fulvestrant inhibits the reaction [notoginsenoside R1 inhibits the reaction [Lipopolysaccharides results in increased positive regulation of apoptotic process]], in Myocytes, Cardiac, Cell Line (PMID 25738436)
- Fulvestrant inhibits the reaction [Estradiol results in increased positive regulation of calcium ion import across plasma membrane], in Testis (PMID 29476780)
- Fulvestrant inhibits the reaction [notoginsenoside R1 inhibits the reaction [Hydrogen Peroxide results in increased positive regulation of cell death]], in PC12 Cells (PMID 24437944)
- Fulvestrant inhibits the reaction [Propolis results in increased positive regulation of cell population proliferation], in Mammary Glands, Animal, Epithelium (PMID 25786527)
- Fulvestrant inhibits the reaction [bisphenol A results in increased positive regulation of dendritic spine development], in Hippocampus, Neurons, Cells, Cultured (PMID 29278848)
- Fulvestrant inhibits the reaction [Estradiol results in increased positive regulation of dendritic spine development], in Hippocampus, Neurons, Cells, Cultured (PMID 29278848)
- Fulvestrant inhibits the reaction [bisphenol A results in increased positive regulation of glucose import], in Myoblasts, Skeletal, Cell Line (PMID 36328215)
- Fulvestrant inhibits the reaction [notoginsenoside R1 inhibits the reaction [Lipopolysaccharides results in increased positive regulation of inflammatory response]], in Myocytes, Cardiac, Cell Line (PMID 25738436)
- Fulvestrant inhibits the reaction [tributyltin results in increased positive regulation of insulin secretion involved in cellular response to glucose stimulus], in Insulin-Secreting Cells, Cell Line (PMID 28180948)
- Fulvestrant inhibits the reaction [notoginsenoside R1 results in increased positive regulation of intracellular estrogen receptor signaling pathway], in PC12 Cells (PMID 24437944)
- Fulvestrant inhibits the reaction [ginsenoside Re results in increased positive regulation of large conductance calcium-activated potassium channel activity], in Arteries, Muscle, Smooth, Vascular, Cell Line (PMID 17878692)
- Fulvestrant inhibits the reaction [bisphenol A results in increased positive regulation of long-term synaptic potentiation], in Dentate Gyrus (PMID 28255459)
- Fulvestrant inhibits the reaction [Ethinyl Estradiol results in increased positive regulation of organ growth], in Uterus (PMID 27395752)
- Fulvestrant inhibits the reaction [Propolis results in increased positive regulation of organ growth], in Uterus (PMID 25786527)
- Fulvestrant inhibits the reaction [notoginsenoside R1 results in increased positive regulation of protein kinase B signaling], in PC12 Cells (PMID 24437944)
- Fulvestrant inhibits the reaction [Estradiol results in decreased positive regulation of reactive oxygen species biosynthetic process], in Insulin-Secreting Cells, Cell Line (PMID 28180948)
- Fulvestrant inhibits the reaction [bisphenol A results in increased positive regulation of synapse assembly], in Hippocampus, Neurons, Cells, Cultured (PMID 29278848)
- Fulvestrant inhibits the reaction [Estradiol results in increased positive regulation of synapse assembly], in Hippocampus, Neurons, Cells, Cultured (PMID 29278848)
- Fulvestrant results in increased positive regulation of testosterone secretion, in Leydig Cells (PMID 35803362)
- Fulvestrant inhibits the reaction [notoginsenoside R1 results in increased positive regulation of transcription from RNA polymerase II promoter in response to oxidative stress], in PC12 Cells (PMID 24437944)
- Fulvestrant inhibits the reaction [gypenoside analog inhibits the reaction [APP protein alternative form results in increased reactive oxygen species metabolic process]], in PC12 Cells (PMID 24726523)
- Fulvestrant inhibits the reaction [Phytoestrogens inhibits the reaction [APP protein alternative form results in increased reactive oxygen species metabolic process]], in PC12 Cells (PMID 24726523)
- Fulvestrant inhibits the reaction [dan-shen root extract inhibits the reaction [IGF2 protein mutant form affects regulation of mitochondrial membrane potential]], in Myoblasts, Cardiac, Cell Line (PMID 23419388)
- Fulvestrant inhibits the reaction [dan-shen root extract affects regulation of protein kinase B signaling], in Myoblasts, Cardiac, Cell Line (PMID 23419388)
- Fulvestrant inhibits the reaction [gypenoside analog inhibits the reaction [APP protein alternative form results in increased release of cytochrome c from mitochondria]], in PC12 Cells (PMID 24726523)
- Fulvestrant inhibits the reaction [Phytoestrogens inhibits the reaction [APP protein alternative form results in increased release of cytochrome c from mitochondria]], in PC12 Cells (PMID 24726523)
- Fulvestrant results in decreased response to xenobiotic stimulus, in Liver (PMID 18277952)
- [Fulvestrant results in decreased response to xenobiotic stimulus] which results in decreased susceptibility to Resveratrol, in Liver (PMID 18277952)
- Fulvestrant results in increased testosterone biosynthetic process, in Leydig Cells (PMID 35810996)
- Fulvestrant affects testosterone secretion, in Leydig Cells, Cells, Cultured (PMID 35764126)
- [Fulvestrant affects testosterone secretion] which results in increased secretion of Testosterone, in Leydig Cells, Cells, Cultured (PMID 35764126)
- Fulvestrant inhibits the reaction [[bisphenol S results in decreased testosterone secretion] which results in decreased secretion of Testosterone], in Leydig Cells (PMID 37357847)
- Fulvestrant inhibits the reaction [Estradiol results in increased testosterone secretion], in Testis (PMID 36931579)
- Fulvestrant inhibits the reaction [Propolis results in increased uterine epithelium development], in Uterus (PMID 25786527)
- Fulvestrant inhibits the reaction [Mercuric Chloride promotes the reaction [Phenylephrine results in increased vasoconstriction]], in Aorta, Thoracic (PMID 31415774)
- Fulvestrant inhibits the reaction [amurensin G affects vasodilation], in Aorta, Thoracic (PMID 22982565)
